Diaminobutyryl-citryl-ethanolamino-alpha-ketoglutarate
KEGG compound C23087

[Properties]
- Formula: C17H25N3O12
- Exact mass: 463.1438
- Mol weight: 463.39

[Pathways]
- Biosynthesis of various siderophores (map00975)
- Metabolic pathways (map01100)
- Biosynthesis of secondary metabolites (map01110)

[Modules]
- Achromobactin biosynthesis, serine + citrate => achromobactin (M01058)

[Cross-references]
- PubChem: 520621129
